A KEGG ortholog group

The ortholog described above: GTPase IMAP family member 1/3/5
KEGG ortholog K27758
Symbol: GIMAP1_3_5

[Genes in model organisms]
  Homo sapiens (human): GIMAP1-GIMAP5, GIMAP1, GIMAP5
  Rattus norvegicus (rat): Gimap5, Gimap1
